Pathway figure: Possible pathways involved in gut inflammation induced neuron death in the brain
Paper: Gut Inflammation in Association With Pathogenesis of Parkinson’s Disease. Qian-Qian Chen, et al. Front Mol Neurosci. 2019;12:218. PMC6753187, F1

Caption: Possible pathways involved in gut inflammation induced neuron death in the brain. Gut inflammation may increase intestinal permeability, allowing the leakage of bacteria and their metabolites which may trigger pathologic α-syn aggregation and pro-inflammatory cytokine production and release in the ENS. Pathologic α-syn is propagated to the brain via the vagal nerve, and inflammatory cytokines are transported to the brain through the humoral pathway or stimulate the vagal nerve to produce pro-inflammatory factors in the brain. Pro-inflammatory cytokines and synucleinopathies in the brain may induce neuronal injury and death, which in turn enhance more severe inflammatory responses.
